Ubiquinone biosynthesis in Rickettsia akari (strain Hartford)

Class: Cofactor biosynthesis

Member: Ubiquinone/menaquinone biosynthesis C-methyltransferase UbiE, gene ubiE (A1C_05265), UniProt A8GPI0, EC 2.1.1.163, 2.1.1.201
  a 2-demethylmenaquinol + S-adenosyl-L-methionine = a menaquinol + S-adenosyl-L-homocysteine + H(+) [RHEA:42640]
  a 2-methoxy-6-(all-trans-polyprenyl)benzene-1,4-diol + S-adenosyl-L-methionine = a 5-methoxy-2-methyl-3-(all-trans-polyprenyl)benzene-1,4-diol + S-adenosyl-L-homocysteine + H(+) [RHEA:28286]
  Evidence for the pathway: by sequence model
Member: Ubiquinone biosynthesis O-methyltransferase, gene ubiG (A1C_04890), UniProt A8GPB1, EC 2.1.1.222, 2.1.1.64
  a 3-demethylubiquinol + S-adenosyl-L-methionine = a ubiquinol + S-adenosyl-L-homocysteine + H(+) [RHEA:44380]
  a 3-(all-trans-polyprenyl)benzene-1,2-diol + S-adenosyl-L-methionine = a 2-methoxy-6-(all-trans-polyprenyl)phenol + S-adenosyl-L-homocysteine + H(+) [RHEA:31411]
  Evidence for the pathway: by sequence model
